Dopaminergic nerve terminals
Organism: Homo sapiens
Source: UniProt tissue, tissue

Members (2):
1. SEPTIN4, SLC6A3